Vebicorvir (USAN/INN)
KEGG drug D12054

## Properties
* Formula: C19H12F3N3O4S2
* Exact mass: 467.0221
* Mol weight: 467.45

## Efficacy
* Antiviral, Core protein inhibitor

## Targets
* HBV capsid protein

## Pathways of the targets
* Viral genome structure (ko03230)
* Hepatitis B (ko05161)

## Classification
* Antimicrobials > Antivirals > Entry, fusion or uncoating inhibitor > HBV core protein inhibitor

## Comment
* Treatment of chronic hepatitis B

## Cross-references
* CAS: 2090064-66-5
* PubChem: 497620467
